Organism: Homo sapiens
Location: Cell membrane; Multi-pass membrane protein
General function: Amino acid transport and metabolism
Specific function: Sodium-dependent amino acid transporter. Mediates electrogenic symport of neutral amino acids and sodium ions. Has a broad specificity, with a preference for Ala, followed by His, Cys, Asn, Ser, Gly, Val, Thr, Gln and Met. May mediate sodium- independent transport of cationic amino acids, such as Arg and Lys. Amino acid uptake is pH-dependent, with low transport activities at pH 6.5, intermediate at pH 7.0 and highest between pH 7.5 and 8.5
Domains: Aa_trans (PF01490)

Associated metabolites:
Sodium

Pathways:
Amiloride Action Pathway (SMP00133); Bendroflumethiazide Action Pathway (SMP00090); Blue diaper syndrome (SMP00583); Bumetanide Action Pathway (SMP00088); Chlorothiazide Action Pathway (SMP00078); Chlorthalidone Action Pathway (SMP00122); Cyclothiazide Action Pathway (SMP00103); Cystinuria (SMP00723); Eplerenone Action Pathway (SMP00135); Ethacrynic Acid Action Pathway (SMP00097); Furosemide Action Pathway (SMP00115); Glucose Transporter Defect (SGLT2) (SMP00184); Glucose-Alanine Cycle (SMP00127); Hartnup Disorder (SMP00189); Hydrochlorothiazide Action Pathway (SMP00100); Hydroflumethiazide Action Pathway (SMP00108); Iminoglycinuria (SMP00193); Indapamide Action Pathway (SMP00110); Kidney Function (SMP00483); Lysinuric Protein Intolerance (SMP00197); Lysinuric protein intolerance (LPI) (SMP00585); Methyclothiazide Action Pathway (SMP00081); Metolazone Action Pathway (SMP00105); Polythiazide Action Pathway (SMP00080); Quinethazone Action Pathway (SMP00091); Spironolactone Action Pathway (SMP00134); Torsemide Action Pathway (SMP00118); Triamterene Action Pathway (SMP00132); Trichlormethiazide Action Pathway (SMP00121)

References:
PMID 14702039, PMID 15489334, PMID 11342143, PMID 11414754, PMID 12845534, PMID 16148032

Protein: Sodium-coupled neutral amino acid transporter 4 (gene SLC38A4, UniProt Q969I6, HMDBP03128, locus 12q13); also called Amino acid transporter A3, Na(+)-coupled neutral amino acid transporter 4, Solute carrier family 38 member 4, System A amino acid transporter 3, System N amino acid transporter 3